Protein crcA (crcA, b0622, UniProt P37001)

Organism: Escherichia coli K-12 MG1655
EC: 2.3.1.251
Specific function: Not known; overproduction leads to camphor resistance and chromosome condensation

Reactions:
core oligosaccharide lipid A + Hydrogen ion + Palmitic acid => Water + hepta-acylated core oligosaccharide lipid A (E. coli)

Pathways:
Cationic antimicrobial peptide (CAMP) resistance (eco01503)

Metabolites:
3-Hydroxymyristic acid; CDP-DG(10:0/10:0); CDP-DG(10:0/12:0); CDP-DG(10:0/14:0); CDP-DG(10:0/15:0); CDP-DG(10:0/16:0); CDP-DG(10:0/16:1(9Z)); CDP-DG(10:0/18:0); CDP-DG(10:0/18:1(9Z)); CDP-DG(10:0/19:1(9Z)); CDP-DG(12:0/10:0); CDP-DG(12:0/14:0); CDP-DG(12:0/15:0); CDP-DG(12:0/16:0); CDP-DG(12:0/16:1(9Z)); CDP-DG(12:0/18:0); CDP-DG(12:0/18:1(9Z)); CDP-DG(12:0/19:1(9Z)); CDP-DG(14:0/10:0); CDP-DG(14:0/12:0); CDP-DG(14:0/15:0); CDP-DG(14:0/16:0); CDP-DG(14:0/16:1(9Z)); CDP-DG(14:0/18:0); CDP-DG(14:0/18:1(9Z)); CDP-DG(14:0/19:1(9Z)); CDP-DG(15:0/10:0); CDP-DG(15:0/12:0); CDP-DG(15:0/14:0); CDP-DG(15:0/15:0); CDP-DG(15:0/16:0); CDP-DG(15:0/16:1(9Z)); CDP-DG(15:0/18:0); CDP-DG(15:0/18:1(9Z)); CDP-DG(15:0/19:1(9Z)); CDP-DG(16:0/10:0); CDP-DG(16:0/12:0); CDP-DG(16:0/14:0); CDP-DG(16:0/15:0); CDP-DG(16:0/16:0); CDP-DG(16:0/16:1(9Z)); CDP-DG(16:0/18:0); CDP-DG(16:0/18:1(11Z)); CDP-DG(16:0/18:1(9Z)); CDP-DG(16:0/19:1(9Z)); CDP-DG(16:1(9Z)/10:0); CDP-DG(16:1(9Z)/12:0); CDP-DG(16:1(9Z)/14:0); CDP-DG(16:1(9Z)/15:0); CDP-DG(16:1(9Z)/16:0); CDP-DG(16:1(9Z)/18:0); CDP-DG(16:1(9Z)/18:1(9Z)); CDP-DG(16:1(9Z)/19:1(9Z)); CDP-DG(18:0/10:0); CDP-DG(18:0/12:0); CDP-DG(18:0/14:0); CDP-DG(18:0/15:0); CDP-DG(18:0/16:0); CDP-DG(18:0/16:1(9Z)); CDP-DG(18:0/18:0); CDP-DG(18:0/18:1(11Z)); CDP-DG(18:0/18:1(9Z)); CDP-DG(18:0/19:1(9Z)); CDP-DG(18:1(11Z)/16:0); CDP-DG(18:1(11Z)/18:0); CDP-DG(18:1(11Z)/18:1(11Z)); CDP-DG(18:1(11Z)/18:1(9Z)); CDP-DG(18:1(11Z)/22:6(4Z,7Z,10Z,13Z,16Z,19Z)); CDP-DG(18:1(9Z)/10:0); CDP-DG(18:1(9Z)/12:0); CDP-DG(18:1(9Z)/14:0); CDP-DG(18:1(9Z)/15:0); CDP-DG(18:1(9Z)/16:0); CDP-DG(18:1(9Z)/16:1(9Z)); CDP-DG(18:1(9Z)/18:0); CDP-DG(18:1(9Z)/18:1(11Z)); CDP-DG(18:1(9Z)/18:1(9Z)); CDP-DG(18:1(9Z)/19:1(9Z)); CDP-DG(19:1(9Z)/10:0); CDP-DG(19:1(9Z)/12:0); CDP-DG(19:1(9Z)/14:0); CDP-DG(19:1(9Z)/15:0); CDP-DG(19:1(9Z)/16:0); CDP-DG(19:1(9Z)/16:1(9Z)); CDP-DG(19:1(9Z)/18:0); CDP-DG(19:1(9Z)/18:1(9Z)); CDP-DG(19:1(9Z)/19:1(9Z)); Hydrogen ion; KDO2-(palmitoleoyl)-lipid IVA; KDO2-Lipid A; KDO2-lipid A, cold adapted; PA(16:0/16:0); PA(16:0/18:1(11Z)); PA(16:0/18:1(9Z)); PA(16:0/18:2(9Z,12Z)); PA(16:0e/18:0); PA(18:0/18:2(9Z,12Z)); PA(18:1(11Z)/18:1(11Z)); PA(18:1(11Z)/18:1(9Z)); PA(18:1(9Z)/18:1(11Z)); PA(18:1(9Z)/18:1(9Z)); PA(20:4(5Z,8Z,11Z,14Z)e/2:0); PA(P-16:0e/18:2(9Z,12Z)); Palmitic acid; PE(10:0(3-OH)/10:0(3-OH)); PE(10:0(3-OH)/10:0); PE(10:0(3-OH)/12:0(3-OH)); PE(10:0(3-OH)/12:0); PE(10:0(3-OH)/14:0(3-OH)); PE(10:0(3-OH)/14:0); PE(10:0(3-OH)/15:0); PE(10:0(3-OH)/15:0cyclo); PE(10:0(3-OH)/16:0); PE(10:0(3-OH)/16:1(9Z)); PE(10:0(3-OH)/17:0cycw7c); PE(10:0(3-OH)/18:1(9Z)); PE(10:0(3-OH)/19:0cycv8c); PE(10:0(3-OH)/19:iso); PE(10:0/10:0(3-OH)); PE(10:0/10:0); PE(10:0/12:0(3-OH)); PE(10:0/12:0); PE(10:0/14:0(3-OH)); PE(10:0/14:0); PE(10:0/15:0); PE(10:0/16:0); PE(10:0/16:1(9Z)); PE(10:0/17:0cycw7c); PE(10:0/18:0); PE(10:0/18:1(11Z)); PE(10:0/19:0cycw8c); PE(10:0/19:1(12Z)); PE(10:0/19:iso); PE(12:0(3-OH)/10:0(3-OH)); PE(12:0(3-OH)/10:0); PE(12:0(3-OH)/12:0(3-OH)); PE(12:0(3-OH)/12:0); PE(12:0(3-OH)/14:0(3-OH)); PE(12:0(3-OH)/14:0); PE(12:0(3-OH)/15:0); PE(12:0(3-OH)/15:0cyclo); PE(12:0(3-OH)/16:0); PE(12:0(3-OH)/16:1(9Z)); PE(12:0(3-OH)/17:0cycw7c); PE(12:0(3-OH)/18:1(9Z)); PE(12:0(3-OH)/19:0cycv8c); PE(12:0(3-OH)/19:iso); PE(12:0/10:0(3-OH)); PE(12:0/10:0); PE(12:0/12:0(3-OH)); PE(12:0/12:0); PE(12:0/14:0(3-OH)); PE(12:0/14:0); PE(12:0/15:0); PE(12:0/16:0); PE(12:0/16:1(9Z)); PE(12:0/17:0cycw7c); PE(12:0/18:0); PE(12:0/18:1(11Z)); PE(12:0/19:0cycw8c); PE(12:0/19:1(12Z)); PE(12:0/19:iso); PE(14:0(3-OH)/10:0(3-OH)); PE(14:0(3-OH)/10:0); PE(14:0(3-OH)/12:0(3-OH)); PE(14:0(3-OH)/12:0); PE(14:0(3-OH)/14:0(3-OH)); PE(14:0(3-OH)/14:0); PE(14:0(3-OH)/15:0); PE(14:0(3-OH)/15:0cyclo); PE(14:0(3-OH)/16:0); PE(14:0(3-OH)/16:1(9Z)); PE(14:0(3-OH)/17:0cycw7c); PE(14:0(3-OH)/18:1(9Z)); PE(14:0(3-OH)/19:0cycv8c); PE(14:0(3-OH)/19:iso); PE(14:0/10:0(3-OH)); PE(14:0/10:0); PE(14:0/12:0(3-OH)); PE(14:0/12:0); PE(14:0/14:0(3-OH)); PE(14:0/14:0); PE(14:0/16:0); PE(14:0/16:1(9Z)); PE(14:0/17:0); PE(14:0/17:0cycw7c); PE(14:0/18:1(11Z)); PE(14:0/19:0); PE(14:0/19:iso); PE(15:0/10:0(3-OH)); PE(15:0/10:0); PE(15:0/12:0(3-OH)); PE(15:0/12:0); PE(15:0/14:0(3-OH)); PE(15:0/17:0cycw7c); PE(15:0/19:iso); PE(15:0cyclo/10:0(3-OH)); PE(15:0cyclo/12:0(3-OH)); PE(15:0cyclo/14:0(3-OH)); PE(15:0cyclo/19:iso); PE(16:0/10:0(3-OH)); PE(16:0/10:0); PE(16:0/12:0(3-OH)); PE(16:0/12:0); PE(16:0/14:0(3-OH)); PE(16:0/14:0); PE(16:0/16:0); PE(16:0/16:1(9Z)); PE(16:0/17:0); PE(16:0/17:0cycw7c); PE(16:0/18:1(11Z)); PE(16:0/19:0); PE(16:0/19:0cycw8c); PE(16:0/19:iso); PE(16:1(9Z)/10:0(3-OH)); PE(16:1(9Z)/10:0); PE(16:1(9Z)/12:0(3-OH)); PE(16:1(9Z)/12:0); PE(16:1(9Z)/14:0(3-OH)); PE(16:1(9Z)/14:0); PE(16:1(9Z)/16:0); PE(16:1(9Z)/16:1(9Z)); PE(16:1(9Z)/17:0); PE(16:1(9Z)/18:1(11Z)); PE(16:1(9Z)/19:0); PE(16:1(9Z)/19:iso); PE(17:0/14:0); PE(17:0/16:0); PE(17:0/16:1(9Z)); PE(17:0/17:0); PE(17:0/18:1(11Z)); PE(17:0/19:0); PE(17:0cycw7c/10:0(3-OH)); PE(17:0cycw7c/10:0); PE(17:0cycw7c/12:0(3-OH)); PE(17:0cycw7c/12:0); PE(17:0cycw7c/14:0(3-OH)); PE(17:0cycw7c/17:0cycw7c); PE(17:0cycw7c/19:iso); PE(18:0/10:0); PE(18:0/12:0); PE(18:0/17:0cycw7c); PE(18:1(11Z)/10:0); PE(18:1(11Z)/12:0); PE(18:1(11Z)/14:0); PE(18:1(11Z)/16:0); PE(18:1(11Z)/16:1(9Z)); PE(18:1(11Z)/17:0); PE(18:1(11Z)/18:1(11Z)); PE(18:1(11Z)/19:0); PE(18:1(9Z)/10:0(3-OH)); PE(18:1(9Z)/12:0(3-OH)); PE(18:1(9Z)/14:0(3-OH)); PE(18:1(9Z)/19:iso); PE(19:0/14:0); PE(19:0/16:0); PE(19:0/16:1(9Z)); PE(19:0/17:0); PE(19:0/18:1(11Z)); PE(19:0/19:0); PE(19:0cycv8c/10:0(3-OH)); PE(19:0cycv8c/12:0(3-OH)); PE(19:0cycv8c/14:0(3-OH)); PE(19:0cycv8c/19:iso); PE(19:0cycw8c/10:0); PE(19:0cycw8c/12:0); PE(19:0cycw8c/17:0cycw7c); PE(19:1(12Z)/10:0); PE(19:1(12Z)/12:0); PE(19:iso/10:0(3-OH)); PE(19:iso/10:0); PE(19:iso/12:0(3-OH)); PE(19:iso/12:0); PE(19:iso/14:0(3-OH)); PE(19:iso/14:0); PE(19:iso/15:0); PE(19:iso/15:0cyclo); PE(19:iso/16:0); PE(19:iso/16:1(9Z)); PE(19:iso/17:0cycw7c); PE(19:iso/18:1(9Z)); PE(19:iso/19:0cycv8c); PE(19:iso/19:iso); PG(10:0(3-OH)/10:0(3-OH)); PG(10:0(3-OH)/10:0); PG(10:0(3-OH)/12:0(3-OH)); PG(10:0(3-OH)/12:0); PG(10:0(3-OH)/14:0(3-OH)); PG(10:0(3-OH)/14:0); PG(10:0(3-OH)/15:0); PG(10:0(3-OH)/15:0cyclo); PG(10:0(3-OH)/16:0); PG(10:0(3-OH)/16:1(9Z)); PG(10:0(3-OH)/17:0cycw7c); PG(10:0(3-OH)/18:1(9Z)); PG(10:0(3-OH)/19:0cycv8c); PG(10:0(3-OH)/19:iso); PG(10:0/10:0(3-OH)); PG(10:0/12:0(3-OH)); PG(10:0/14:0(3-OH)); PG(10:0/19:iso); PG(12:0(3-OH)/10:0(3-OH)); PG(12:0(3-OH)/10:0); PG(12:0(3-OH)/12:0(3-OH)); PG(12:0(3-OH)/12:0); PG(12:0(3-OH)/14:0(3-OH)); PG(12:0(3-OH)/14:0); PG(12:0(3-OH)/15:0); PG(12:0(3-OH)/15:0cyclo); PG(12:0(3-OH)/16:0); PG(12:0(3-OH)/16:1(9Z)); PG(12:0(3-OH)/17:0cycw7c); PG(12:0(3-OH)/18:1(9Z)); PG(12:0(3-OH)/19:0cycv8c); PG(12:0(3-OH)/19:iso); PG(12:0/10:0(3-OH)); PG(12:0/12:0(3-OH)); PG(12:0/14:0(3-OH)); PG(12:0/19:iso); PG(14:0(3-OH)/10:0(3-OH)); PG(14:0(3-OH)/10:0); PG(14:0(3-OH)/12:0(3-OH)); PG(14:0(3-OH)/12:0); PG(14:0(3-OH)/14:0(3-OH)); PG(14:0(3-OH)/14:0); PG(14:0(3-OH)/15:0); PG(14:0(3-OH)/15:0cyclo); PG(14:0(3-OH)/16:0); PG(14:0(3-OH)/16:1(9Z)); PG(14:0(3-OH)/17:0cycw7c); PG(14:0(3-OH)/18:1(9Z)); PG(14:0(3-OH)/19:0cycv8c); PG(14:0(3-OH)/19:iso); PG(14:0/10:0(3-OH)); PG(14:0/12:0(3-OH)); PG(14:0/14:0(3-OH)); PG(14:0/14:0); PG(14:0/16:0); PG(14:0/16:1(9Z)); PG(14:0/17:0); PG(14:0/17:0cycw7c); PG(14:0/18:1(11Z)); PG(14:0/19:0); PG(14:0/19:iso); PG(15:0/10:0(3-OH)); PG(15:0/12:0(3-OH)); PG(15:0/14:0(3-OH)); PG(15:0/17:0cycw7c); PG(15:0/19:iso); PG(15:0cyclo/10:0(3-OH)); PG(15:0cyclo/12:0(3-OH)); PG(15:0cyclo/14:0(3-OH)); PG(15:0cyclo/19:iso); PG(16:0/10:0(3-OH)); PG(16:0/12:0(3-OH)); PG(16:0/14:0(3-OH)); PG(16:0/14:0); PG(16:0/16:0); PG(16:0/16:1(9Z)); PG(16:0/17:0); PG(16:0/17:0cycw7c); PG(16:0/18:0); PG(16:0/18:1(11Z)); PG(16:0/19:0); PG(16:0/19:0cycw8c); PG(16:0/19:iso); PG(16:1(9Z)/10:0(3-OH)); PG(16:1(9Z)/12:0(3-OH)); PG(16:1(9Z)/14:0(3-OH)); PG(16:1(9Z)/14:0); PG(16:1(9Z)/16:0); PG(16:1(9Z)/16:1(9Z)); PG(16:1(9Z)/17:0); PG(16:1(9Z)/18:1(11Z)); PG(16:1(9Z)/19:0); PG(16:1(9Z)/19:iso); PG(17:0/14:0); PG(17:0/16:0); PG(17:0/16:1(9Z)); PG(17:0/17:0); PG(17:0/18:1(11Z)); PG(17:0/19:0); PG(17:0cycw7c/10:0(3-OH)); PG(17:0cycw7c/12:0(3-OH)); PG(17:0cycw7c/14:0(3-OH)); PG(17:0cycw7c/19:iso); PG(18:1(11Z)/14:0); PG(18:1(11Z)/16:0); PG(18:1(11Z)/16:1(9Z)); PG(18:1(11Z)/17:0); PG(18:1(11Z)/18:1(11Z)); PG(18:1(11Z)/19:0); PG(18:1(9Z)/10:0(3-OH)); PG(18:1(9Z)/12:0(3-OH)); PG(18:1(9Z)/14:0(3-OH)); PG(18:1(9Z)/19:iso); PG(19:0/14:0); PG(19:0/16:0); PG(19:0/16:1(9Z)); PG(19:0/17:0); PG(19:0/18:1(11Z)); PG(19:0/19:0); PG(19:0cycv8c/10:0(3-OH)); PG(19:0cycv8c/12:0(3-OH)); PG(19:0cycv8c/14:0(3-OH)); PG(19:0cycv8c/19:iso); PG(19:iso/10:0(3-OH)); PG(19:iso/10:0); PG(19:iso/12:0(3-OH)); PG(19:iso/12:0); PG(19:iso/14:0(3-OH)); PG(19:iso/14:0); PG(19:iso/15:0); PG(19:iso/15:0cyclo); PG(19:iso/16:0); PG(19:iso/16:1(9Z)); PG(19:iso/17:0cycw7c); PG(19:iso/18:1(9Z)); PG(19:iso/19:0cycv8c); PG(19:iso/19:iso); PS(10:0(3-OH)/10:0(3-OH)); PS(10:0(3-OH)/10:0); PS(10:0(3-OH)/12:0(3-OH)); PS(10:0(3-OH)/12:0); PS(10:0(3-OH)/14:0(3-OH)); PS(10:0(3-OH)/14:0); PS(10:0(3-OH)/15:0); PS(10:0(3-OH)/15:0cyclo); PS(10:0(3-OH)/16:0); PS(10:0(3-OH)/16:1(9Z)); PS(10:0(3-OH)/17:0cycw7c); PS(10:0(3-OH)/18:1(9Z)); PS(10:0(3-OH)/19:0cycv8c); PS(10:0(3-OH)/19:iso); PS(10:0/10:0(3-OH)); PS(10:0/12:0(3-OH)); PS(10:0/14:0(3-OH)); PS(10:0/19:iso); PS(12:0(3-OH)/10:0(3-OH)); PS(12:0(3-OH)/10:0); PS(12:0(3-OH)/12:0(3-OH)); PS(12:0(3-OH)/12:0); PS(12:0(3-OH)/14:0(3-OH)); PS(12:0(3-OH)/14:0); PS(12:0(3-OH)/15:0); PS(12:0(3-OH)/15:0cyclo); PS(12:0(3-OH)/16:0); PS(12:0(3-OH)/16:1(9Z)); PS(12:0(3-OH)/17:0cycw7c); PS(12:0(3-OH)/18:1(9Z)); PS(12:0(3-OH)/19:0cycv8c); PS(12:0(3-OH)/19:iso); PS(12:0/10:0(3-OH)); PS(12:0/12:0(3-OH)); PS(12:0/14:0(3-OH)); PS(12:0/19:iso); PS(14:0(3-OH)/10:0(3-OH)); PS(14:0(3-OH)/10:0); PS(14:0(3-OH)/12:0(3-OH)); PS(14:0(3-OH)/12:0); PS(14:0(3-OH)/14:0(3-OH)); PS(14:0(3-OH)/14:0); PS(14:0(3-OH)/15:0); PS(14:0(3-OH)/15:0cyclo); PS(14:0(3-OH)/16:0); PS(14:0(3-OH)/16:1(9Z)); PS(14:0(3-OH)/17:0cycw7c); PS(14:0(3-OH)/18:1(9Z)); PS(14:0(3-OH)/19:0cycv8c); PS(14:0(3-OH)/19:iso); PS(14:0/10:0(3-OH)); PS(14:0/12:0(3-OH)); PS(14:0/14:0(3-OH)); PS(14:0/14:0); PS(14:0/16:0); PS(14:0/16:1(9Z)); PS(14:0/17:0); PS(14:0/18:1(11Z)); PS(14:0/19:0); PS(14:0/19:iso); PS(15:0/10:0(3-OH)); PS(15:0/12:0(3-OH)); PS(15:0/14:0(3-OH)); PS(15:0/19:iso); PS(15:0cyclo/10:0(3-OH)); PS(15:0cyclo/12:0(3-OH)); PS(15:0cyclo/14:0(3-OH)); PS(15:0cyclo/19:iso); PS(16:0/10:0(3-OH)); PS(16:0/12:0(3-OH)); PS(16:0/14:0(3-OH)); PS(16:0/14:0); PS(16:0/16:0); PS(16:0/16:1(9Z)); PS(16:0/17:0); PS(16:0/18:1(11Z)); PS(16:0/19:0); PS(16:0/19:iso); PS(16:1(9Z)/10:0(3-OH)); PS(16:1(9Z)/12:0(3-OH)); PS(16:1(9Z)/14:0(3-OH)); PS(16:1(9Z)/14:0); PS(16:1(9Z)/16:0); PS(16:1(9Z)/16:1(9Z)); PS(16:1(9Z)/17:0); PS(16:1(9Z)/18:1(11Z)); PS(16:1(9Z)/19:0); PS(16:1(9Z)/19:iso); PS(17:0/14:0); PS(17:0/16:0); PS(17:0/16:1(9Z)); PS(17:0/17:0); PS(17:0/18:1(11Z)); PS(17:0/19:0); PS(17:0cycw7c/10:0(3-OH)); PS(17:0cycw7c/12:0(3-OH)); PS(17:0cycw7c/14:0(3-OH)); PS(17:0cycw7c/19:iso); PS(18:1(11Z)/14:0); PS(18:1(11Z)/16:0); PS(18:1(11Z)/16:1(9Z)); PS(18:1(11Z)/17:0); PS(18:1(11Z)/18:1(11Z)); PS(18:1(11Z)/19:0); PS(18:1(9Z)/10:0(3-OH)); PS(18:1(9Z)/12:0(3-OH)); PS(18:1(9Z)/14:0(3-OH)); PS(18:1(9Z)/19:iso); PS(19:0/14:0); PS(19:0/16:0); PS(19:0/16:1(9Z)); PS(19:0/17:0); PS(19:0/18:1(11Z)); PS(19:0/19:0); PS(19:0cycv8c/10:0(3-OH)); PS(19:0cycv8c/12:0(3-OH)); PS(19:0cycv8c/14:0(3-OH)); PS(19:0cycv8c/19:iso); PS(19:iso/10:0(3-OH)); PS(19:iso/10:0); PS(19:iso/12:0(3-OH)); PS(19:iso/12:0); PS(19:iso/14:0(3-OH)); PS(19:iso/14:0); PS(19:iso/15:0); PS(19:iso/15:0cyclo); PS(19:iso/16:0); PS(19:iso/16:1(9Z)); PS(19:iso/17:0cycw7c); PS(19:iso/18:1(9Z)); PS(19:iso/19:0cycv8c); PS(19:iso/19:iso); Water

Gene Ontology:
Component: cell outer membrane; cell part; integral to membrane; intrinsic to membrane; membrane; membrane part; outer membrane

References:
PMID 9278503, PMID 16738553, PMID 8844142, PMID 8905232